MetaCyc pathway: equisetin biosynthesis

3 reactions in ModelSEED biochemistry, ordered through shared intermediates.

1. rxn42809 | unnamed reaction | 8 NADPH + 2 S-Adenosyl-L-methionine + 14 H+ + 8 Malonyl-CoA + ACP <=> 6 H2O + 8 NADP + 8 CoA + 8 CO2 + 2 S-Adenosyl-homocysteine + CPD-17994
2. rxn48473 | equisitin synthetase | ATP + L-Serine + CPD-17994 <=> PPi + AMP + H+ + ACP + N-desmethylequisetin
3. rxn46491 | unnamed reaction | S-Adenosyl-L-methionine + N-desmethylequisetin <=> S-Adenosyl-homocysteine + H+ + equisetin

Classes: Polyketide Biosynthesis; Antibiotic Biosynthesis; Secondary Metabolite Biosynthesis